Relations of Homo sapiens NME1 in PhosphoSitePlus, through Pathway Commons

NME1 has its phosphorylation controlled by CDK1 [PMID 9038158, 10602478, 12859952, 17155928, 18234856, 18669648 and 27 more].